PPP1CA: innate immunity interactions
Curated in InnateDB. Organism: Homo sapiens.

- APAF1 interacts with PPP1CA (physical association). coimmunoprecipitation, epithelial cell of lung, lung adenocarcinoma cell line, PMID 17274640; affinity chromatography technology, PMID 17274640
- BTBD10 interacts with PPP1CA (physical association). pull down, fibroblast, kidney cell line, PMID 18160256
- CDH1 interacts with PPP1CA (physical association). coimmunoprecipitation, epithelial cell of lung, lung adenocarcinoma cell line, PMID 17274640; affinity chromatography technology, PMID 17274640
- CHUK interacts with PPP1CA (physical association). coimmunoprecipitation, epithelial cell, embryonic kidney cell line, PMID 18949366; affinity chromatography technology, PMID 18949366
- Complex of 3 interactors (physical association). anti bait coimmunoprecipitation, epithelial cell, embryonic kidney cell line, PMID 23499489
- Complex of 3 interactors (physical association). coimmunoprecipitation, epithelial cell, cervical cancer cell line, PMID 18362886
- Complex of 4 interactors (physical association). coimmunoprecipitation, epithelial cell, cervical cancer cell line, PMID 18362886
- Complex of 6 interactors (physical association). affinity chromatography technology, epithelial cell, embryonic kidney cell line, PMID 18949366
- MECOM interacts with PPP1CA (physical association). anti bait coimmunoprecipitation, epithelial cell, ovary adenocarcinoma cell line, PMID 23858473
- MST1R interacts with PPP1CA (physical association). coimmunoprecipitation, gastric cancer cell, PMID 14505491; affinity chromatography technology, PMID 14505491
- PPP1CA interacts with BAX (physical association). coimmunoprecipitation, epithelial cell of lung, lung adenocarcinoma cell line, PMID 17274640
- PPP1CA interacts with SAR1A (physical association). two hybrid, PMID 15231748
- PPP1CA interacts with Stat3 (physical association). pull down, epithelial cell, embryonic kidney cell line, PMID 24013128
- PTEN interacts with PPP1CA (physical association). coimmunoprecipitation, epithelial cell of lung, lung adenocarcinoma cell line, PMID 17274640; affinity chromatography technology, PMID 17274640